Transport systems of one family in the Transporter Classification Database (Auxiliary transport proteins).

Na+ channel auxilliary subunit, TipE, of 452 aas and 2 TMSs. Modifies channel function and gating, and plays a role in channel biogeneisis (Wang et al. 2013).
Example: TipE from Drosophila melanogaster [Insects]
Protein: tipE (P48613) - Protein tipE - Drosophila melanogaster (Fruit fly) - 1 TMS - Membrane / Multi-pass membrane protein
PMIDs: 7553842, 10731132, 12537572, 12537569

Auxilliary subunit of Na+ channels of 279 aas and 2 TMSs, TEH1 (Derst et al. 2006).
Example: TEH1 of Drosophila melanogaster (Fruit fly)
Protein: Teh1 (Q9VH54) - GH24564p - Drosophila melanogaster (Fruit fly) - 2 TMS

Auxilliary subunit of Na+ channels, of 313 aas and 2 TMSs, TEH2 (Derst et al. 2006).
Example: TEH2 of Drosophila melanogaster (Fruit fly)
Protein: Teh2 (B6IDT8) - IP20336p - Drosophila melanogaster (Fruit fly) - 2 TMS

Auxilliary subunit of Na+ channels of 448 aas and 2 TMSs, TEH3 (Derst et al. 2006).
Example: TEH3 of Drosophila melanogaster (Fruit fly)
Protein: Teh3 (Q9VZG8) - RT03134p - Drosophila melanogaster (Fruit fly) - 1 TMS

Auxilliary subunit of Na+ channels of 524 aas and 2 TMSs, TEH4 (Derst et al. 2006).
Example: TEH4 of Drosophila melanogaster (Fruit fly)
Protein: Teh4 (Q4V5U6) - IP11896p - Drosophila melanogaster (Fruit fly) - 2 TMS

This is The Sodium Channel Auxiliary Subunit TipE (SCAT) Family (TC 8.A.19).